Ortholog: all-trans-retinol 13,14-reductase
KEGG ortholog K09516
Symbol: RETSAT
EC: 1.3.99.23

## Reactions catalysed
all-trans-13,14-Dihydroretinol + Acceptor <=> Retinol + Reduced acceptor (R07163)

## Pathways
Retinol metabolism (map00830)

## Functional classification
Enzymes > 1. Oxidoreductases > 1.3  Acting on the CH-CH group of donors > 1.3.99  With unknown physiological acceptors > 1.3.99.23  all-trans-retinol 13,14-reductase

## Genes in model organisms
Homo sapiens (human): RETSAT
Mus musculus (house mouse): Retsat
Rattus norvegicus (rat): Retsat
Danio rerio (zebrafish): retsat.2, si:ch1073-13h15.3, retsatl, retsat.1

## Cross-references
GO: 0051786

## References
Moise AR et al. Identification of all-trans-retinol:all-trans-13,14-dihydroretinol saturase. J Biol Chem 279:50230-42 (2004) doi:10.1074/jbc.M409130200
